Organism: Pyrenophora tritici-repentis (strain Pt-1C-BFP) (Wheat tan spot fungus) (Drechslera tritici-repentis)

Member: Ubiquinone biosynthesis protein coq4, mitochondrial, gene coq4, UniProt B2WBF0, EC 4.1.1.130
  a 4-hydroxy-3-methoxy-5-(all-trans-polyprenyl)benzoate + H(+) = a 2-methoxy-6-(all-trans-polyprenyl)phenol + CO2 [RHEA:81179]
  Cofactors: Zn(2+)
  Location: Mitochondrion inner membrane; Peripheral membrane protein; Matrix side
  Evidence for the pathway: by sequence model

Pathway: ubiquinone biosynthesis (cofactor biosynthesis) in Pyrenophora tritici-repentis (strain Pt-1C-BFP) (Wheat tan spot fungus) (Drechslera tritici-repentis).
